Targeting the Wnt/Beta-catenin pathway in human osteosarcoma cells
Targeting the Wnt/β-catenin pathway in human osteosarcoma cells. Fang Fang, et al. Oncotarget. 2018 Dec 4;9(95):36780-36792. PMC6298399, Figure 7

Constitutive Wnt/β-catenin signal activation is common in human osteosarcoma while activating genetic mutations of Wnt pathway components in osteosarcoma are rare. Wnt/β-catenin signaling may play critical roles in OS proliferation, metastasis and OS cancer stem cell (CSC) maintenance.

Candidate Homo sapiens genes, from OCR of the figure and alias matching: WNT4, WNT1, WNT3, WNT5A, WNT6, WNT16, WNT9A, WNT9B, WNT10A, WNT2, WNT3A, WNT10B, WNT7B, WNT7A, WNT2B, WNT11, WNT5B, WNT8B, WNT8A
